Pathway figure: Complement-mediated microvascular injury and thrombosis in the pathogenesis of severe COVID-19: A review
Paper: Complement-mediated microvascular injury and thrombosis in the pathogenesis of severe COVID-19: A review. Panagiota Gianni, et al. World J Exp Med. 2022 Jul 20;12(4):53-67. PMC9350720, F1
Text mining of the figure suggests these Homo sapiens genes: C3, C5, C4B, MASP2, CS
Text mining of the figure suggests these Mus musculus genes: C3, cab, C4b, Masp2, Cs

Caption: The 3 distinct pathways of complement activation (the classical complement pathway, the alternative complement pathway, and the lectin pathway) and complement inhibitors with potential use in reducing coronavirus disease 2019 related side effects. Created with BioRender.com
